TMEM185A (Homo sapiens): relations recorded in Comparative Toxicogenomics Database
This database curates links between chemicals and genes. Its gene-to-gene pairs are inferred by rule, often only because both genes are linked to the same chemical, so the cited papers may not show a direct effect.

TMEM185A has its expression controlled by INS [PMID 28628672]; PPARA [PMID 19710929].
TMEM185A is affected by 2-methylcholine [PMID 21179406]; 3-isobutyl-1-methyl-7H-xanthine [PMID 28628672]; Arsenic [PMID 18414638]; CGP 52608 [PMID 28238834]; Lactic Acid [PMID 30851411]; antimycin A [PMID 33512557]; atrazine [PMID 22378314]; azoxystrobin [PMID 33512557]; benzo[a]pyrene [PMID 27901495]; bisphenol A [PMID 28628672]; bisphenol F [PMID 28628672]; cyclosporin A [PMID 25562108]; deguelin [PMID 33512557]; dexamethasone [PMID 28628672]; fenpyroximate [PMID 33512557]; formaldehyde [PMID 23649840]; indometacin [PMID 28628672]; picoxystrobin [PMID 33512557]; pirinixic acid [PMID 19710929]; pyrimidifen [PMID 33512557]; rotenone [PMID 33512557]; tebufenpyrad [PMID 33512557]; triclosan [PMID 30510588]; urethane [PMID 28818685]; valproic acid [PMID 25979313, 29154799].
TMEM185A is in a complex with RORA.